Curated chemical-gene interactions, Comparative Toxicogenomics Database
Organism: Rattus norvegicus

The compound results in increased expression of mRNA:
- Abcc3, Acadsb, Acp2, Actb, Akr7a3, Aldh3a1, Apob, Cdc34, Ceacam4, Cfp, Cp, Cyp2b15, Cyp2c11, CYP2C37, Enpp2, Ephx1, Exoc3, Gaa, Gadd45a, Gapdh, Gpam, Gsta4, Gstm1, Hmgcr, Igfbp1, Kyat1, Lss, Masp1, Mt1a, Pfn1, Por, Prpf6, Psmb5, Slc3a2, Tmt1b, Trib3, Tshr, UGT1A6, UGT1A7, Ugt2b1 (PMID 18178546)
- Efnb2, Epha4, Erbb4, Fzd3, Gli3, Notch2, Nrg1, Pou2f2, Pou3f2, Pou3f3, Sox11, Sox17, Sox6, Tcf7l2 (PMID 34858468)
- Cebpa, Cyp1a1, Cyp1a2, Cyp2b1, Cyp2b2, Cyp3a23-3a1, Cyp4a1, Gsta2, Hnf1a, Hnf4a (PMID 11163329)
- Abcc2, Cyp3a2, Cyp4a2, Me1, Sult1b1, Sult1c3, Thrsp (PMID 22659317)
- Ahr, Bax, Bcl2, Casp9 (PMID 23281070)
- Casp3, Cyp1b1, Cyp2a1, Nqo1 (PMID 11323195)
- Cacna1d, Drd1, Drd5 (PMID 21472459)
- Hes1, Hes5 (PMID 15862623)
- Hras (PMID 8471063)
- Raf1 (PMID 18708364)
- Srd5a2 (PMID 16938428)

The compound results in decreased expression of mRNA:
- Aadat, Adh1c, Alcam, B4galnt1, Ca3, Cd36, Cdo1, Coa5, Cpa2, Crip2, Cyp2b3, Enpp3, Ghr, Gne, Gnmt, Hacl1, Il33, Mgst3, Nfib, Oat, Papss2, Pck1, Rnase4, Serpina7, Slc40a1, Srd5a1, Tsc22d1 (PMID 18178546)
- Cyp17a1, Cyp19a1, Lhcgr, Scarb1 (PMID 29208485)
- Cyp2a1, Cyp2c7, Cyp2e1, Cyp4a1 (PMID 8471063)
- Cyp11a1, Hsd17b3, Hsd3b1 (PMID 17280759)
- Cyp2c23, Cyp2c12, Sult1a1 (PMID 11323195)
- Drd2, Drd3, Drd4 (PMID 21472459)
- Hsd17b1, HSD3B, Star (PMID 17283232)
- Pvalb, Sox2 (PMID 34858468)
- Ar (PMID 16938428)
- Esr2 (PMID 16414171)
- Slc1a2 (PMID 22627295)
- Trh (PMID 39182713)

The compound results in increased expression of protein:
- Atp5f1b, Cct6b, Ckb, Dld, Dpysl4, Gapdh, Glud1, Gmps, Hspa4, Hsph1, Mdh2, Pdia6, Tf, Vcp, Vdac1 (PMID 21791222)
- Cyb5a, Cyp1a1, Cyp1a2, Cyp2a1, Cyp2b1, Cyp2c6, Cyp3a23-3a1, Cyp4a1, Por (PMID 8471063)
- Calca, Mki67, Vegfa (PMID 33592256)
- Casp3, Tnf, Tp53 (PMID 35822628)
- Bax, Bcl2 (PMID 23281070)
- Prkn, Syp (PMID 16174552)
- Ryr1, Ryr2 (PMID 16309888)
- Ahr (PMID 8685904)
- Raf1 (PMID 18708364)
- Slc1a1 (PMID 22627295)
- Tshb (PMID 20655938)

The compound results in decreased expression of protein:
- Ar, Cyp17a1, Cyp19a1, Hsd17b1, Hsd3b1, Scarb1, Srd5a1 (PMID 29208485)
- Bcl2, Mtor (PMID 35822628)
- Cyp11a1, Star (PMID 19071209)
- Fshb, Lhb (PMID 16248992)
- Prl, Tshb (PMID 16298753)
- Cyp2e1 (PMID 3113478)
- Lhcgr (PMID 15808795)
- Limk1 (PMID 17366564)
- Slc1a2 (PMID 22627295)
- Snca (PMID 16174552)

The compound results in decreased activity of protein:
- Cat, Cyp11a1, Gpx1, Gsr, Hsd17b1, HSD3B (PMID 15808795)
- Ache (PMID 16248992)
- Aco2 (PMID 19486918)
- Ckb (PMID 19389042)
- Ggt1 (PMID 15955608)
- Hsd3b1 (PMID 19071209)
- Sod1 (PMID 17283232)

The compound results in increased activity of protein:
- Cyp1a1, Cyp1a2 (PMID 11713002)
- G6pd, Pgd (PMID 3099627)
- Cyp2b1 (PMID 8471063)
- Nqo1 (PMID 4005852)
- Sp1 (PMID 16159668)

The compound results in decreased secretion of protein:
- Avp (PMID 17434953)
- Lhb (PMID 29208485)

The compound results in increased phosphorylation of protein:
- Mapk1, Mapk3 (PMID 20171977)

The compound results in decreased phosphorylation of protein:
- Cfl1 (PMID 17366564)

The compound affects the expression of mRNA:
- Esr1 (PMID 34858468)

Interactions in context:
- Ascorbic Acid inhibits the reaction [the compound results in decreased activity of ACHE protein] (PMID 16248992)
- the compound binds to and results in increased activity of AHR protein (PMID 16049271)
- the compound promotes the reaction [[AHR protein binds to ARNT protein] which binds to RAF1 promoter] (PMID 18708364)
- Quercetin inhibits the reaction [the compound results in increased expression of AHR mRNA] (PMID 23281070)
- the compound binds to and results in increased activity of AR protein (PMID 11906248)
- the compound inhibits the reaction [Dihydrotestosterone binds to and results in increased activity of AR protein] (PMID 11906248)
- the compound inhibits the reaction [Sodium Chloride, Dietary results in increased expression of AVP mRNA] (PMID 28579251)
- the compound inhibits the reaction [Sodium Chloride, Dietary results in increased expression of AVP protein] (PMID 28579251)
- Quercetin inhibits the reaction [the compound results in increased expression of BAX protein] (PMID 23281070)
- 2-(1',2',3',4'-tetrahydroxybutyl)thiazolidine-4-carboxylic acid inhibits the reaction [the compound results in decreased expression of BCL2 protein] (PMID 35822628)
- Quercetin inhibits the reaction [the compound results in increased expression of BCL2 mRNA] (PMID 23281070)
- Quercetin inhibits the reaction [the compound results in increased expression of BCL2 protein] (PMID 23281070)
- Quercetin inhibits the reaction [the compound results in increased expression of CACNA1D mRNA] (PMID 21472459)
- Lycopene inhibits the reaction [the compound results in increased expression of CALCA protein] (PMID 33592256)
- 2-(1',2',3',4'-tetrahydroxybutyl)thiazolidine-4-carboxylic acid inhibits the reaction [the compound results in increased expression of CASP3 protein] (PMID 35822628)
- Quercetin inhibits the reaction [the compound results in increased expression of CASP9 mRNA] (PMID 23281070)
- 2-(1',2',3',4'-tetrahydroxybutyl)thiazolidine-4-carboxylic acid inhibits the reaction [the compound results in decreased activity of CAT protein] (PMID 35822628)
- alpha-Tocopherol inhibits the reaction [the compound results in decreased activity of CAT protein] (PMID 16979807)
- Ascorbic Acid inhibits the reaction [the compound results in decreased activity of CAT protein] (PMID 16248992, 16298753)
- Vitamin E inhibits the reaction [the compound results in decreased activity of CAT protein] (PMID 16298753)
- [the compound co-treated with aroclor 1242 co-treated with aroclor 1248] results in increased expression of CCL22 mRNA (PMID 29879404)
- INS1 protein inhibits the reaction [the compound results in decreased phosphorylation of CFL1 protein] (PMID 17366564)
- Melatonin inhibits the reaction [the compound results in decreased activity of CKB protein] (PMID 19389042)
- Ascorbic Acid inhibits the reaction [the compound results in decreased activity of CYP11A1 protein] (PMID 16298753)
- Ascorbic Acid inhibits the reaction [the compound results in decreased expression of CYP11A1 mRNA] (PMID 17280759)
- Lycopene inhibits the reaction [the compound results in decreased expression of CYP11A1 protein] (PMID 19071209)
- Vitamin E inhibits the reaction [the compound results in decreased activity of CYP11A1 protein] (PMID 16298753)
- Vitamin E inhibits the reaction [the compound results in decreased expression of CYP11A1 mRNA] (PMID 17280759)
- Quercetin inhibits the reaction [the compound results in increased expression of DRD1 mRNA] (PMID 21472459)
- Quercetin inhibits the reaction [the compound results in decreased expression of DRD2 mRNA] (PMID 21472459)
- Quercetin inhibits the reaction [the compound results in decreased expression of DRD3 mRNA] (PMID 21472459)
- Quercetin inhibits the reaction [the compound results in decreased expression of DRD4 mRNA] (PMID 21472459)
- Quercetin inhibits the reaction [the compound results in increased expression of DRD5 mRNA] (PMID 21472459)
- [[the compound co-treated with aroclor 1242 co-treated with aroclor 1248] results in increased susceptibility to lipopolysaccharide, Escherichia coli O111 B4] which results in increased expression of ESR2 mRNA (PMID 29879404)
- [the compound co-treated with Sodium Chloride, Dietary] results in increased expression of FOS mRNA (PMID 28579251)
- 2-(1',2',3',4'-tetrahydroxybutyl)thiazolidine-4-carboxylic acid inhibits the reaction [the compound results in decreased expression of FSHB protein] (PMID 35822628)
- Ascorbic Acid inhibits the reaction [the compound results in decreased expression of FSHB protein] (PMID 16248992, 17280759)
- Vitamin E inhibits the reaction [the compound results in decreased expression of FSHB protein] (PMID 17280759)
- [aroclor 1242 co-treated with aroclor 1248 co-treated with the compound co-treated with aroclor 1260] results in decreased expression of GAD1 protein (PMID 17324953)
- [aroclor 1242 co-treated with aroclor 1248 co-treated with the compound co-treated with aroclor 1260] results in decreased expression of GAD2 protein (PMID 17324953)
- Ascorbic Acid inhibits the reaction [the compound results in decreased activity of GGT1 protein] (PMID 16298753)
- Vitamin E inhibits the reaction [the compound results in decreased activity of GGT1 protein] (PMID 16298753)
- Ascorbic Acid inhibits the reaction [the compound results in decreased activity of GPX1 protein] (PMID 16248992, 16298753)
- Vitamin E inhibits the reaction [the compound results in decreased activity of GPX1 protein] (PMID 16298753)
- alpha-Tocopherol inhibits the reaction [the compound results in decreased activity of GSR protein] (PMID 16979807)
- Ascorbic Acid inhibits the reaction [the compound results in decreased activity of GSR protein] (PMID 16248992, 16298753)
- Vitamin E inhibits the reaction [the compound results in decreased activity of GSR protein] (PMID 16298753)
- Ascorbic Acid inhibits the reaction [the compound results in decreased expression of HSD17B3 mRNA] (PMID 17280759)
- Vitamin E inhibits the reaction [the compound results in decreased expression of HSD17B3 mRNA] (PMID 17280759)
- Ascorbic Acid inhibits the reaction [the compound results in decreased expression of HSD3B1 mRNA] (PMID 17280759)
- Lycopene inhibits the reaction [the compound results in decreased activity of HSD3B1 protein] (PMID 19071209)
- Vitamin E inhibits the reaction [the compound results in decreased expression of HSD3B1 mRNA] (PMID 17280759)
- [the compound co-treated with aroclor 1242 co-treated with aroclor 1248] results in increased expression of IKBKB mRNA (PMID 29879404)
- [[the compound co-treated with aroclor 1242 co-treated with aroclor 1248] results in increased susceptibility to lipopolysaccharide, Escherichia coli O111 B4] which results in increased secretion of IL1B protein (PMID 29879404)
- [[the compound co-treated with aroclor 1242 co-treated with aroclor 1248] results in increased susceptibility to lipopolysaccharide, Escherichia coli O111 B4] which results in increased secretion of IL6 protein (PMID 29879404)
- INS1 protein inhibits the reaction [the compound results in decreased expression of LIMK1 protein] (PMID 17366564)
- 2-(1',2',3',4'-tetrahydroxybutyl)thiazolidine-4-carboxylic acid inhibits the reaction [the compound results in decreased expression of LHB protein] (PMID 35822628)
- Ascorbic Acid inhibits the reaction [the compound results in decreased expression of LHB protein] (PMID 16248992, 16298753, 17280759)
- Vitamin E inhibits the reaction [the compound results in decreased expression of LHB protein] (PMID 16298753, 17280759)
- Lycopene inhibits the reaction [the compound results in increased expression of MKI67 protein] (PMID 33592256)
- 2-(1',2',3',4'-tetrahydroxybutyl)thiazolidine-4-carboxylic acid inhibits the reaction [the compound results in decreased expression of MTOR protein] (PMID 35822628)
- [the compound co-treated with aroclor 1242 co-treated with aroclor 1248] results in decreased expression of POMC mRNA (PMID 29879404)
- Ascorbic Acid inhibits the reaction [the compound results in decreased expression of PRL protein] (PMID 16298753)
- the compound promotes the reaction [Triiodothyronine results in increased secretion of PRL protein] (PMID 17615682)
- Vitamin E inhibits the reaction [the compound results in decreased expression of PRL protein] (PMID 16298753)
- [aroclor 1242 co-treated with aroclor 1248 co-treated with the compound co-treated with aroclor 1260] results in decreased expression of SLC6A3 protein (PMID 17324953)
- [the compound co-treated with aroclor 1242 co-treated with aroclor 1248] results in decreased expression of SLC6A3 mRNA (PMID 29879404)
- [the compound co-treated with aroclor 1242 co-treated with aroclor 1248] results in decreased expression of SLC6A4 mRNA (PMID 29879404)
- Lycopene inhibits the reaction [the compound results in decreased expression of STAR protein] (PMID 19071209)
- [aroclor 1242 co-treated with aroclor 1248 co-treated with the compound co-treated with aroclor 1260] results in decreased expression of TH protein (PMID 17324953)
- [the compound co-treated with aroclor 1242 co-treated with aroclor 1248] results in decreased expression of TH mRNA (PMID 29879404)
- 2-(1',2',3',4'-tetrahydroxybutyl)thiazolidine-4-carboxylic acid inhibits the reaction [the compound results in increased expression of TNF protein] (PMID 35822628)
- [the compound co-treated with aroclor 1242 co-treated with aroclor 1248] results in increased expression of TNF mRNA (PMID 29879404)
- 2-(1',2',3',4'-tetrahydroxybutyl)thiazolidine-4-carboxylic acid inhibits the reaction [the compound results in increased expression of TP53 protein] (PMID 35822628)
- Ascorbic Acid inhibits the reaction [the compound results in decreased expression of TSHB protein] (PMID 16298753)
- Lycopene inhibits the reaction [the compound results in increased expression of TSHB protein] (PMID 33592256)
- Vitamin E inhibits the reaction [the compound results in decreased expression of TSHB protein] (PMID 16298753)
- Lycopene inhibits the reaction [the compound results in increased expression of VEGFA protein] (PMID 33592256)

Effects on cell and tissue processes:
- the compound results in decreased acetylcholinesterase activity, in Cerebral Cortex (PMID 21472459)
- Quercetin inhibits the reaction [the compound results in decreased acetylcholinesterase activity], in Cerebral Cortex (PMID 21472459)
- [Polychlorinated Biphenyls results in increased abundance of [Polychlorinated Biphenyls co-treated with the compound]] which affects amino acid metabolic process, in Plasma (PMID 34994547)
- [[Polychlorinated Biphenyls results in increased abundance of [Polychlorinated Biphenyls co-treated with the compound]] which affects amino acid metabolic process] which results in decreased abundance of beta-Alanine, in Plasma (PMID 34994547)
- [[Polychlorinated Biphenyls results in increased abundance of [Polychlorinated Biphenyls co-treated with the compound]] which affects amino acid metabolic process] which results in decreased abundance of Homoserine, in Plasma (PMID 34994547)
- [[Polychlorinated Biphenyls results in increased abundance of [Polychlorinated Biphenyls co-treated with the compound]] which affects amino acid metabolic process] which results in increased abundance of Histidine, in Plasma (PMID 34994547)
- [[Polychlorinated Biphenyls results in increased abundance of [Polychlorinated Biphenyls co-treated with the compound]] which affects amino acid metabolic process] which results in increased abundance of Isoleucine, in Plasma (PMID 34994547)
- [[Polychlorinated Biphenyls results in increased abundance of [Polychlorinated Biphenyls co-treated with the compound]] which affects amino acid metabolic process] which results in increased abundance of Phenylalanine, in Plasma (PMID 34994547)
- [[Polychlorinated Biphenyls results in increased abundance of [Polychlorinated Biphenyls co-treated with the compound]] which affects amino acid metabolic process] which results in increased abundance of Tyrosine, in Plasma (PMID 34994547)
- [[Polychlorinated Biphenyls results in increased abundance of [Polychlorinated Biphenyls co-treated with the compound]] which affects amino acid metabolic process] which results in increased abundance of Valine, in Plasma (PMID 34994547)
- the compound results in decreased ATP hydrolysis activity, in Cerebral Cortex (PMID 21472459)
- Quercetin inhibits the reaction [the compound results in decreased ATP hydrolysis activity], in Cerebral Cortex (PMID 21472459)
- the compound results in decreased basement membrane organization, in Thyroid Gland (PMID 33592256)
- Lycopene inhibits the reaction [the compound results in decreased basement membrane organization], in Thyroid Gland (PMID 33592256)
- [Polychlorinated Biphenyls results in increased abundance of [Polychlorinated Biphenyls co-treated with the compound]] which affects carboxylic acid metabolic process, in Plasma (PMID 34994547)
- [[Polychlorinated Biphenyls results in increased abundance of [Polychlorinated Biphenyls co-treated with the compound]] which affects carboxylic acid metabolic process] which results in decreased abundance of alpha-keto-beta-methylvaleric acid, in Plasma (PMID 34994547)
- [[Polychlorinated Biphenyls results in increased abundance of [Polychlorinated Biphenyls co-treated with the compound]] which affects carboxylic acid metabolic process] which results in decreased abundance of Phosphoenolpyruvate, in Plasma (PMID 34994547)
- the compound inhibits the reaction [[Sodium Chloride, Dietary results in increased cellular hyperosmotic salinity response] which results in increased expression of AVP mRNA], in Paraventricular Hypothalamic Nucleus, Neuroendocrine Cells (PMID 28579251)
- the compound inhibits the reaction [[Sodium Chloride, Dietary results in increased cellular hyperosmotic salinity response] which results in increased expression of AVP mRNA], in Supraoptic Nucleus, Neuroendocrine Cells (PMID 28579251)
- the compound inhibits the reaction [[Sodium Chloride, Dietary results in increased cellular hyperosmotic salinity response] which results in increased expression of AVP protein], in Paraventricular Hypothalamic Nucleus, Neuroendocrine Cells (PMID 28579251)
- the compound inhibits the reaction [[Sodium Chloride, Dietary results in increased cellular hyperosmotic salinity response] which results in increased expression of AVP protein], in Supraoptic Nucleus, Neuroendocrine Cells (PMID 28579251)
- 2-(1',2',3',4'-tetrahydroxybutyl)thiazolidine-4-carboxylic acid inhibits the reaction [the compound results in decreased cellular metabolic process], in Epididymis, Spermatozoa (PMID 35822628)
- the compound results in decreased cellular metabolic process, in Epididymis, Spermatozoa (PMID 35822628)
- [Polychlorinated Biphenyls results in increased abundance of [Polychlorinated Biphenyls co-treated with the compound]] which affects cholesterol metabolic process, in Blood (PMID 34994547)
- [[Polychlorinated Biphenyls results in increased abundance of [Polychlorinated Biphenyls co-treated with the compound]] which affects cholesterol metabolic process] which results in increased abundance of Cholesterol, in Blood (PMID 34994547)
- the compound results in increased collagen fibril organization, in Thyroid Gland (PMID 33592256)
- Lycopene inhibits the reaction [the compound results in increased collagen fibril organization], in Thyroid Gland (PMID 33592256)
- the compound results in decreased creatine kinase activity, in Cerebral Cortex (PMID 21472459)
- Quercetin inhibits the reaction [the compound results in decreased creatine kinase activity], in Cerebral Cortex (PMID 21472459)
- [Polychlorinated Biphenyls results in increased abundance of [Polychlorinated Biphenyls co-treated with the compound]] which affects cytosine metabolic process, in Plasma (PMID 34994547)
- [[Polychlorinated Biphenyls results in increased abundance of [Polychlorinated Biphenyls co-treated with the compound]] which affects cytosine metabolic process] which results in decreased abundance of Cytosine, in Plasma (PMID 34994547)
- 2-(1',2',3',4'-tetrahydroxybutyl)thiazolidine-4-carboxylic acid inhibits the reaction [[the compound results in increased detection of oxidative stress] which results in increased abundance of Malondialdehyde], in Testis (PMID 35822628)
- 2-(1',2',3',4'-tetrahydroxybutyl)thiazolidine-4-carboxylic acid inhibits the reaction [[the compound results in increased detection of oxidative stress] which results in increased abundance of Nitric Oxide], in Testis (PMID 35822628)
- the compound results in increased detection of oxidative stress, in Testis (PMID 35822628)
- [the compound results in increased detection of oxidative stress] which results in increased abundance of Malondialdehyde, in Testis (PMID 35822628)
- [the compound results in increased detection of oxidative stress] which results in increased abundance of Nitric Oxide, in Testis (PMID 35822628)
- 2-(1',2',3',4'-tetrahydroxybutyl)thiazolidine-4-carboxylic acid inhibits the reaction [the compound results in increased DNA catabolic process], in Testis (PMID 35822628)
- the compound results in increased DNA catabolic process, in Testis (PMID 35822628)
- [Polychlorinated Biphenyls results in increased abundance of [Polychlorinated Biphenyls co-treated with the compound]] which affects fatty acid metabolic process, in Plasma (PMID 34994547)
- [[Polychlorinated Biphenyls results in increased abundance of [Polychlorinated Biphenyls co-treated with the compound]] which affects fatty acid metabolic process] which results in decreased abundance of arachidic acid, in Plasma (PMID 34994547)
- [[Polychlorinated Biphenyls results in increased abundance of [Polychlorinated Biphenyls co-treated with the compound]] which affects fatty acid metabolic process] which results in decreased abundance of behenic acid, in Plasma (PMID 34994547)
- [[Polychlorinated Biphenyls results in increased abundance of [Polychlorinated Biphenyls co-treated with the compound]] which affects fatty acid metabolic process] which results in decreased abundance of beta-hydroxyisovaleric acid, in Plasma (PMID 34994547)
- 2-(1',2',3',4'-tetrahydroxybutyl)thiazolidine-4-carboxylic acid inhibits the reaction [[the compound affects glutathione metabolic process] which results in decreased abundance of Glutathione], in Testis (PMID 35822628)
- the compound affects glutathione metabolic process, in Testis (PMID 35822628)
- [the compound affects glutathione metabolic process] which results in decreased abundance of Glutathione, in Testis (PMID 35822628)
- 2-(1',2',3',4'-tetrahydroxybutyl)thiazolidine-4-carboxylic acid inhibits the reaction [the compound results in decreased glutathione peroxidase activity], in Testis (PMID 35822628)
- the compound results in decreased glutathione peroxidase activity, in Testis (PMID 35822628)
- the compound results in increased hydrogen peroxide biosynthetic process, in Cerebral Cortex (PMID 21472459)
- Quercetin inhibits the reaction [the compound results in increased hydrogen peroxide biosynthetic process], in Cerebral Cortex (PMID 21472459)
- [Polychlorinated Biphenyls results in increased abundance of [Polychlorinated Biphenyls co-treated with the compound]] which affects leukocyte homeostasis, in Leukocytes (PMID 34994547)
- the compound affects lipid catabolic process, in Thyroid Gland (PMID 33592256)
- [the compound affects lipid catabolic process] which results in increased abundance of Malondialdehyde, in Thyroid Gland (PMID 33592256)
- the compound results in increased lipid catabolic process, in Cerebral Cortex (PMID 21472459)
- Lycopene inhibits the reaction [[the compound affects lipid catabolic process] which results in increased abundance of Malondialdehyde], in Thyroid Gland (PMID 33592256)
- Quercetin inhibits the reaction [the compound results in increased lipid catabolic process], in Cerebral Cortex (PMID 21472459)
- [Polychlorinated Biphenyls results in increased abundance of [Polychlorinated Biphenyls co-treated with the compound]] which affects lymphocyte homeostasis, in Lymphocytes (PMID 34994547)
- the compound results in increased membrane lipid catabolic process, in Hippocampus (PMID 19389042)
- the compound results in increased membrane lipid catabolic process, in Cerebellum (PMID 19389042)
- the compound results in increased membrane lipid catabolic process, in Cerebral Cortex (PMID 19389042)
- Melatonin inhibits the reaction [the compound results in increased membrane lipid catabolic process], in Hippocampus (PMID 19389042)
- Melatonin inhibits the reaction [the compound results in increased membrane lipid catabolic process], in Cerebral Cortex (PMID 19389042)
- Melatonin inhibits the reaction [the compound results in increased membrane lipid catabolic process], in Cerebellum (PMID 19389042)
- [Polychlorinated Biphenyls results in increased abundance of [Polychlorinated Biphenyls co-treated with the compound]] which affects neutrophil homeostasis, in Neutrophils (PMID 34994547)
- the compound results in decreased positive regulation of cell population proliferation, in Leydig Cells (PMID 29208485)
- the compound results in decreased positive regulation of estradiol secretion, in Serum (PMID 29208485)
- the compound results in decreased positive regulation of multicellular organism growth (PMID 29208485)
- the compound results in decreased positive regulation of organ growth, in Testis (PMID 29208485)
- the compound results in decreased positive regulation of organ growth, in Epididymis (PMID 29208485)
- the compound results in decreased positive regulation of organ growth, in Seminal Vesicles (PMID 29208485)
- the compound results in decreased positive regulation of testosterone secretion, in Serum (PMID 29208485)
- the compound results in increased protein oxidation, in Cerebral Cortex (PMID 21472459)
- Quercetin inhibits the reaction [the compound results in increased protein oxidation], in Cerebral Cortex (PMID 21472459)
- the compound results in increased response to oxidative stress, in Hippocampus (PMID 19389042)
- the compound results in increased response to oxidative stress, in Cerebellum (PMID 19389042)
- the compound results in increased response to oxidative stress, in Cerebral Cortex (PMID 19389042)
- Melatonin inhibits the reaction [the compound results in increased response to oxidative stress], in Cerebellum (PMID 19389042)
- Melatonin inhibits the reaction [the compound results in increased response to oxidative stress], in Cerebral Cortex (PMID 19389042)
- Melatonin inhibits the reaction [the compound results in increased response to oxidative stress], in Hippocampus (PMID 19389042)
- 2-(1',2',3',4'-tetrahydroxybutyl)thiazolidine-4-carboxylic acid inhibits the reaction [the compound results in decreased spermatogenesis], in Epididymis (PMID 35822628)
- the compound results in decreased spermatogenesis, in Epididymis (PMID 35822628)
- 2-(1',2',3',4'-tetrahydroxybutyl)thiazolidine-4-carboxylic acid inhibits the reaction [the compound results in decreased sperm motility], in Epididymis, Spermatozoa (PMID 35822628)
- the compound results in decreased sperm motility, in Epididymis, Spermatozoa (PMID 35822628)
- 2-(1',2',3',4'-tetrahydroxybutyl)thiazolidine-4-carboxylic acid inhibits the reaction [the compound results in decreased superoxide dismutase activity], in Testis (PMID 35822628)
- the compound results in decreased superoxide dismutase activity, in Testis (PMID 35822628)
- 2-(1',2',3',4'-tetrahydroxybutyl)thiazolidine-4-carboxylic acid inhibits the reaction [[the compound affects testosterone biosynthetic process] which results in decreased abundance of Testosterone], in Serum (PMID 35822628)
- the compound affects testosterone biosynthetic process, in Serum (PMID 35822628)
- [the compound affects testosterone biosynthetic process] which results in decreased abundance of Testosterone, in Serum (PMID 35822628)
- the compound affects thyroid hormone metabolic process, in Serum (PMID 33592256)
- [the compound affects thyroid hormone metabolic process] which results in decreased abundance of Thyroxine, in Serum (PMID 33592256)
- [the compound affects thyroid hormone metabolic process] which results in decreased abundance of Triiodothyronine, in Serum (PMID 33592256)
- Lycopene inhibits the reaction [[the compound affects thyroid hormone metabolic process] which results in decreased abundance of Thyroxine], in Serum (PMID 33592256)
- the compound results in increased vacuole organization, in Thyroid Gland (PMID 33592256)
- Lycopene inhibits the reaction [the compound results in increased vacuole organization], in Thyroid Gland (PMID 33592256)
- the compound results in decreased vasopressin secretion, in Supraoptic Nucleus (PMID 17434953)

Compound: Chlorodiphenyl (54% Chlorine) (MeSH D020111)
